Reaction: ATP + Arg-Pro-Arg-Ala-Ser-Ser-Phe <-> ADP + Arg-Pro-Arg-Ala-Ser-Ser-phosphate-Phe (SABIO-RK)

Homo sapiens: non-specific serine/threonine protein kinase (EC 2.7.11.1).
  - Arg-Pro-Arg-Ala-Ser-Ser-Phe + ATP => Arg-Pro-Arg-Ala-Ser-Ser-phosphate-Phe + ADP; rate law Michaelis-Menten; recombinant; pH 7.5, 30 °C; concentration(ATP) 0.0001 M, concentration(unknown compound) 3.333e-09 M s^-1, Vmax 3.833e-06 mol s^-1 g^-1, Km(Arg-Pro-Arg-Ala-Ser-Ser-Phe) 1.2e-05 M, concentration(Arg-Pro-Arg-Ala-Ser-Ser-Phe) 0 to 3e-05 M